# tyrosine-protein phosphatase ERK
KEGG ortholog K20220
Symbol: PTP-ER
EC: 3.1.3.48

[Pathways]
- MAPK signaling pathway - fly (map04013)

[Functional classification]
- KEGG Orthology (KO) > Brite Hierarchies > Protein families: metabolism > Protein phosphatases and associated proteins
- Enzymes > 3. Hydrolases > 3.1  Acting on ester bonds > 3.1.3  Phosphoric-monoester hydrolases > 3.1.3.48  protein-tyrosine-phosphatase
- Protein phosphatases and associated proteins > Protein tyrosine phosphatases (PTPs) > Class I PTPs (Classical) > Non-receptor PTPs

[Genes in model organisms]
- Drosophila melanogaster (fruit fly): PTP-ER

[Cross-references]
- GO: 0004725

[References]
- Karim FD and Rubin GM. PTP-ER, a novel tyrosine phosphatase, functions downstream of Ras1 to downregulate MAP kinase during Drosophila eye development. Mol Cell 3:741-50 (1999) doi:10.1016/S1097-2765(01)80006-X
